Viper Venoms
organism not stated, Comparative Toxicogenomics Database, MeSH D014757

Effects on cell and tissue processes:
- Calcium promotes the reaction [Viper Venoms results in increased 1,2-diacyl-sn-glycero-3-phosphocholine metabolic process], in Cell-Free System (PMID 30239061)
- Viper Venoms results in increased 1,2-diacyl-sn-glycero-3-phosphocholine metabolic process, in Cell-Free System (PMID 30239061)
